Pathway: polypeptide chain elongation
Organism: Mycobacterium ulcerans (strain Agy99)

Class: Protein biosynthesis

Member: Elongation factor P, gene efp (MUL_1765), UniProt A0PPH6
  Location: Cytoplasm
  Function: Involved in peptide bond synthesis. Stimulates efficient translation and peptide-bond synthesis on native or reconstituted 70S ribosomes in vitro. Probably functions indirectly by altering the affinity of the ribosome for aminoacyl-tRNA, thus increasing their reactivity as acceptors for peptidyl transferase.
  Evidence for the pathway: by sequence model
